Regulator: GMEB1 (glucocorticoid modulatory element binding protein 1)
Species: Homo sapiens
Database: CollecTRI2
Regulator class: DNA-binding transcription factor
Content: signed links from curated resources and from text mining of abstracts (ExTRI2); counts in brackets are statements of an increase or a decrease

Activated targets (4):
- FOXL2 (forkhead box L2): ExTRI2; PMID 22544055
- SLC6A3 (solute carrier family 6 member 3): ExTRI2; PMID 31175277
- YAP1 (Yes1 associated transcriptional regulator): ExTRI2 (3 up, 0 down); PMID 37389116
- USP40 (ubiquitin specific peptidase 40): ExTRI2; PMID 31046799

Repressed targets (3):
- CASP8 (caspase 8): ExTRI2 (0 up, 2 down); PMID 31046799
- NR3C1 (nuclear receptor subfamily 3 group C member 1): ExTRI2 (1 up, 1 down); PMID 31046799, 21840619, 30581382
- PER2 (period circadian regulator 2): ExTRI2, NTNU Curated; PMID 22544055

Targets with no sign in the literature, given a positive sign by the database's default rules (2):
- CASP2 (caspase 2): ExTRI2; PMID 15555560
- TAT (tyrosine aminotransferase): ExTRI2; PMID 31046799
